MNXR131636: isocitrate dehydrogenase (NAD(+))

Reaction: thio-NAD (MNXM1102098) + isocitrate(3-) (MNXM89661) = 2-oxoglutarate (MNXM1368744) + CO2 (MNXM13) + thio-NADH (MNXM162778)
Not balanced or not checked.
Compounds:
- thio-NAD (MNXM1102098; metacycM:CPD-19562), C21H26N7O13P2S, charge -1, SMILES NC(=S)C1=CC=C[N+]([C@@H]2O[C@H](COP(=O)([O-])OP(=O)([O-])OC[C@H]3O[C@@H](N4C=NC5=C4N=CN=C5N)[C@H](O)[C@@H]3O)[C@@H](O)[C@H]2O)=C1
- isocitrate(3-) (MNXM89661; chebi:16087), C6H5O7, charge -3, SMILES O=C([O-])CC(C(=O)[O-])C(O)C(=O)[O-]
- 2-oxoglutarate (MNXM1368744; chebi:16810), C5H4O5, charge -2, SMILES O=C([O-])CCC(=O)C(=O)[O-]
- CO2 (MNXM13; chebi:16526), CO2, charge 0, SMILES O=C=O
- thio-NADH (MNXM162778; sabiorkM:22887)
EC numbers: 1.1.1.41 (isocitrate dehydrogenase (NAD(+)))

The same reaction in each source database:
- SABIO-RK 12965: Isocitrate + thio-NAD+ = H+ + CO2 + 2-Oxoglutarate + thio-NADH
